# TPP regulon

Organism: Chlorobium phaeobacteroides DSM 266
Source: RegPrecise 3
Regulator type: RNA regulatory element
Size: 1 genes in 1 operons
Method: comparative genomics reconstruction; positions are relative to the first gene's start codon

Regulated operons:
Operon thiC
  Element: TATCATCTTGGGGGT... at -179 (score 57)
  thiC (Cpha266_1851): Thiamin biosynthesis protein ThiC

Biological process: Thiamine biosynthesis
Effector: Thiamine pyrophosphate
Regulator family: RF00059
Regulog: TPP - Chlorobiales
